Organism: Saccharomyces cerevisiae S288C
Source: YeastPathways SGD 22.5

Reaction steps:
1. a CDP-diacylglycerol + L-serine => CMP + a phosphatidylserine + H+ (EC 2.7.8.8)
   enzyme: phosphatidylserine synthase, encoded by CHO1 (YER026C)
2. a phosphatidylserine + H+ => a phosphatidylethanolamine + CO2 (EC 4.1.1.65)
   enzyme: phosphatidylserine decarboxylase, encoded by PSD1 (YNL169C), PSD2 (YGR170W)

Genes (3): CHO1, PSD1, PSD2

The pathway described above is: phosphatidylethanolamine biosynthesis I

Identifier: PWY-5669
Pathway class: Phosphatidylethanolamine Biosynthesis
Part of: phospholipid biosynthesis
Linked pathways: glycerone phosphate -> glycolysis I (from glucose 6-phosphate)
